CWP1 (SGD:S000001579)
Organism: Saccharomyces cerevisiae S288C
Type: Gene Ontology causal activity model

Annotated activities:
- CWP1 acts in ascospore-type prospore membrane formation [genetic interaction: PMID 18756268]
- CWP1 acts in fungal-type cell wall organization [mutant phenotype: PMID 7768807]
- CWP1 has structural constituent of cell wall [direct assay: PMID 7768807]
Other statements:
- CWP1 (located in cellular birth scar) [direct assay: PMID 16672383]
- CWP1 (located in fungal-type cell wall) [direct assay: PMID 15781460]
- CWP1 (located in fungal-type vacuole) [high throughput direct assay: PMID 26928762]
- CWP1 (located in prospore membrane) [direct assay: PMID 18756268]